MTCP1 (Homo sapiens): relations recorded in Comparative Toxicogenomics Database
This database curates links between chemicals and genes. Its gene-to-gene pairs are inferred by rule, often only because both genes are linked to the same chemical, so the cited papers may not show a direct effect.

MTCP1 has its expression controlled by PPARA [PMID 19710929].
MTCP1 has its state changed by OGA.
MTCP1 is affected by Aroclor 1254 [PMID 16934159]; Enterolactone [PMID 19167446]; Resveratrol [PMID 23557933]; Vincristine [PMID 23649840]; aflatoxin B1 [PMID 27153756]; benzo[a]pyrene [PMID 27901495]; cobalt dichloride [PMID 19376846]; copper(II) sulfate [PMID 19549813]; coumestrol [PMID 19167446]; cyclosporin A [PMID 20106945]; enzyme inhibitor [PMID 23301498]; pirinixic acid [PMID 19710929]; potassium chromate [PMID 22714537]; valproic acid [PMID 29154799].